AGBL5: pathway-derived functional interactions
Reactome functional interaction network. Organism: Homo sapiens.

- AGBL5 is acted on by [expression control] POLR3A.